Mitogen-activated protein kinase-activated protein kinase-2 (MK2) and its role in cell survival, inflammatory signaling, and migration in promoting cancer
Mitogen-activated protein kinase-activated protein kinase-2 (MK2) and its role in cell survival, inflammatory signaling, and migration in promoting cancer. Deri Morgan, et al. Mol Carcinog. ;61(2):173-199. PMC8799529, F2

A brief overview of the canonical pathway for p38 MAPK-MK2 pathway and the downstream effects following MK2 phosphorylation. The pathway may involve the binding of a cytokine or growth factor to a cell membrane receptor which results in a sequence of kinase chains through MAP3K to MKK to p38 MAPK. The phosphorylation of p38 MAPK stimulates its migration into the cytosol where it binds and phosphorylates MK2. Phosphorylated MK2 is then activated and may further phosphorylate (A) transcription factors and co-factors that initiate transcription. Phosphorylation of MK2 results in exposing its nuclear export sequence which facilitates the movement of p38 MAPK-MK2 complex into the cytosol. Here, MK2 further phosphorylates targets such as (B) heat shock proteins, (C) enzymes (e.g., 5-lipoxygenase) and (D) binding proteins and chaperones (TTP or 14-3-3) to elicit responses. The figure shows that the migration of MK2 and thus p38 are required for their full function
